Methylglyoxal degradation in Salmonella gallinarum (strain 287/91 / NCTC 13346)

Class: Secondary metabolite metabolism

Sub-pathway: (R)-lactate from methylglyoxal
Step 2 of 2: Hydroxyacylglutathione hydrolase, gene gloB (SG0259), UniProt B5R5L1, EC 3.1.2.6
  an S-(2-hydroxyacyl)glutathione + H2O = a 2-hydroxy carboxylate + glutathione + H(+) [RHEA:21864]
  Cofactors: Zn(2+)
  Evidence for the pathway: by sequence model
